# Heme C
KEGG compound C15817

Properties:
* Formula: C40H46FeN6O8S2
* Exact mass: 858.2168
* Mol weight: 858.81

Cross-references:
* PubChem: 47205142
